PLA2G4D, phospholipase A2, group IVD (cytosolic) (Macaca mulatta)
============================================================

Lipid-related gene in the LIPID MAPS Proteome Database (LMP014598). Gene ID 707592. UniProt F7HAE1.

Alternate names: phospholipase A2, group IVD (cytosolic);
Map Location: chromosome:7
Similarity: Contains 1 C2 domain.
KEGG pathways: Arachidonic acid metabolism; Ether lipid metabolism; Fc epsilon RI signaling pathway; Fc gamma R-mediated phagocytosis; Glutamatergic synapse; Glycerophospholipid metabolism; GnRH signaling pathway; Inflammatory mediator regulation of TRP channels; Linoleic acid metabolism; Long-term depression; MAPK signaling pathway; Metabolic pathways; Ovarian steroidogenesis; Oxytocin signaling pathway; Platelet activation; Ras signaling pathway; Serotonergic synapse; VEGF signaling pathway; Vascular smooth muscle contraction; alpha-Linolenic acid metabolism
GO function: phospholipase A2 activity (IEA)
GO process: phospholipid catabolic process (IEA)
GO component: cytoplasm (IEA)
Domains: Acyl transferase/acyl hydrolase/lysophospholipase; C2 domain; Lysophospholipase, catalytic domain